Left side:
- UTP [UTP(4−)]: CHEBI:46398; formula C9H11N2O15P3, charge -4; SMILES O=c1ccn([C@@H]2O[C@H](COP(=O)([O-])OP(=O)([O-])OP(=O)([O-])[O-])[C@@H](O)[C@H]2O)c(=O)[nH]1
- NH4(+) [ammonium]: CHEBI:28938; formula H4N, charge 1; SMILES [NH4+]
- ATP [ATP(4−)]: CHEBI:30616; formula C10H12N5O13P3, charge -4; SMILES Nc1ncnc2c1ncn2[C@@H]1O[C@H](COP(=O)([O-])OP(=O)([O-])OP(=O)([O-])[O-])[C@@H](O)[C@H]1O
Right side:
- CTP [CTP(4−)]: CHEBI:37563; formula C9H12N3O14P3, charge -4; SMILES Nc1ccn([C@@H]2O[C@H](COP(=O)([O-])OP(=O)([O-])OP(=O)([O-])[O-])[C@@H](O)[C@H]2O)c(=O)n1
- ADP [ADP(3−)]: CHEBI:456216; formula C10H12N5O10P2, charge -3; SMILES Nc1ncnc2c1ncn2[C@@H]1O[C@H](COP(=O)([O-])OP(=O)([O-])[O-])[C@@H](O)[C@H]1O
- phosphate [hydrogenphosphate]: CHEBI:43474; formula HO4P, charge -2; SMILES O=P([O-])([O-])O
- 2 x H(+) [hydron]: CHEBI:15378; formula H, charge 1; SMILES [H+]
Reaction SMILES (left to right): O=C1C=CN([C@@H]2O[C@H](COP(=O)([O-])OP(=O)([O-])OP(=O)([O-])[O-])[C@@H](O)[C@H]2O)C(=O)N1.[H][N+]([H])([H])[H].NC1=NC=NC2=C1N=CN2[C@@H]1O[C@H](COP(=O)([O-])OP(=O)([O-])OP(=O)([O-])[O-])[C@@H](O)[C@H]1O>>NC1=NC(=O)N([C@@H]2O[C@H](COP(=O)([O-])OP(=O)([O-])OP(=O)([O-])[O-])[C@@H](O)[C@H]2O)C=C1.NC1=NC=NC2=C1N=CN2[C@@H]1O[C@H](COP(=O)([O-])OP(=O)([O-])[O-])[C@@H](O)[C@H]1O.O=P([O-])([O-])O.[H+].[H+]
Status: approved, chemically balanced.

- Protochlamydia amoebophila (strain UWE25): pyrG, CTP synthase (Q6MD01; by sequence model)
- Pseudoalteromonas atlantica (strain T6c / ATCC BAA-1087): pyrG, CTP synthase (Q15QR7; by sequence model)
- Pseudoalteromonas translucida (strain TAC 125): pyrG, CTP synthase (Q3IDM3; by sequence model)
- Pseudomonas aeruginosa (strain ATCC 15692 / DSM 22644 / CIP 104116 / JCM 14847 / LMG 12228 / 1C / PRS 101 / PAO1): pyrG, CTP synthase (Q9HXZ4; by sequence model)
- Pseudomonas aeruginosa (strain LESB58): pyrG, CTP synthase (B7V7V1; by sequence model)
- Pseudomonas aeruginosa (strain UCBPP-PA14): pyrG, CTP synthase (Q02RA9; by sequence model)
- Pseudomonas entomophila (strain DSM 28517 / CCUG 61470 / CECT 7985 / L48): pyrG, CTP synthase (Q1I644; by sequence model)
- Pseudomonas fluorescens (strain ATCC BAA-477 / NRRL B-23932 / Pf-5): pyrG, CTP synthase (Q4KHF8; by sequence model)
- Pseudomonas fluorescens (strain Pf0-1): pyrG, CTP synthase (Q3KH94; by sequence model)
- Pseudomonas fluorescens (strain SBW25): pyrG, CTP synthase (C3K6H4; by sequence model)
- Pseudomonas paraeruginosa (strain DSM 24068 / PA7) (Pseudomonas aeruginosa (strain PA7)): pyrG, CTP synthase (A6V1F1; by sequence model)
- Pseudomonas putida (strain ATCC 47054 / DSM 6125 / CFBP 8728 / NCIMB 11950 / KT2440): pyrG, CTP synthase (Q88MG1; by sequence model)
- Pseudomonas putida (strain ATCC 700007 / DSM 6899 / JCM 31910 / BCRC 17059 / LMG 24140 / F1): pyrG, CTP synthase (A5W831; by sequence model)
- Pseudomonas putida (strain GB-1): pyrG, CTP synthase (B0KSB7; by sequence model)
- Pseudomonas putida (strain W619): pyrG, CTP synthase (B1JBP2; by sequence model)
- Pseudomonas savastanoi pv. phaseolicola (strain 1448A / Race 6) (Pseudomonas syringae pv. phaseolicola (strain 1448A / Race 6)): pyrG, CTP synthase (Q48F77; by sequence model)
- Pseudomonas syringae pv. syringae (strain B728a): pyrG, CTP synthase (Q4ZWR0; by sequence model)
- Pseudomonas syringae pv. tomato (strain ATCC BAA-871 / DC3000): pyrG, CTP synthase (Q886M5; by sequence model)
- Psychrobacter arcticus (strain DSM 17307 / VKM B-2377 / 273-4): pyrG, CTP synthase (Q4FR69; by sequence model)
- Psychrobacter cryohalolentis (strain ATCC BAA-1226 / DSM 17306 / VKM B-2378 / K5): pyrG, CTP synthase (Q1Q9K1; by sequence model)
- Psychrobacter sp. (strain PRwf-1): pyrG, CTP synthase (A5WG19; by sequence model)
- Psychromonas ingrahamii (strain DSM 17664 / CCUG 51855 / 37): pyrG, CTP synthase (A1SSQ6; by sequence model)
- Pyrobaculum aerophilum (strain ATCC 51768 / DSM 7523 / JCM 9630 / CIP 104966 / NBRC 100827 / IM2): pyrG, CTP synthase (Q8ZSY7; by sequence model)
- Pyrobaculum calidifontis (strain DSM 21063 / JCM 11548 / VA1): pyrG, CTP synthase (A3MXN2; by sequence model)
- Pyrococcus abyssi (strain GE5 / Orsay): pyrG, CTP synthase (Q9V1S2; by sequence model)
- Pyrococcus furiosus (strain ATCC 43587 / DSM 3638 / JCM 8422 / Vc1): pyrG, CTP synthase (Q8TZY6; by sequence model)
- Pyrococcus horikoshii (strain ATCC 700860 / DSM 12428 / JCM 9974 / NBRC 100139 / OT-3): pyrG, CTP synthase (O59456; by sequence model)
- Ralstonia nicotianae (strain ATCC BAA-1114 / GMI1000) (Ralstonia solanacearum): pyrG, CTP synthase (Q8Y0B8; by sequence model)
- Ralstonia pickettii (strain 12J): pyrG, CTP synthase (B2U9C0; by sequence model)
- Rattus norvegicus (Rat): Ctps2, CTP synthase 2 (Q5U2N0; physiological direction left-to-right; by similarity)
- Rhizobium etli (strain ATCC 51251 / DSM 11541 / JCM 21823 / NBRC 15573 / CFN 42): pyrG, CTP synthase (Q2K871; by sequence model)
- Rhizobium etli (strain CIAT 652): pyrG, CTP synthase (B3Q0M2; by sequence model)
- Rhizobium johnstonii (strain DSM 114642 / LMG 32736 / 3841) (Rhizobium leguminosarum bv. viciae): pyrG, CTP synthase (Q1MGC4; by sequence model)
- Rhizobium leguminosarum bv. trifolii (strain WSM2304): pyrG, CTP synthase (B5ZPZ7; by sequence model)
- Rhizobium meliloti (strain 1021) (Ensifer meliloti) (Sinorhizobium meliloti): pyrG, CTP synthase (Q92QA0; by sequence model)
- Rhizorhabdus wittichii (strain DSM 6014 / CCUG 31198 / JCM 15750 / NBRC 105917 / EY 4224 / RW1) (Sphingomonas wittichii): pyrG, CTP synthase (A5V8U1; by sequence model)
- Rhodococcus jostii (strain RHA1): pyrG, CTP synthase (Q0SI74; by sequence model)
- Rhodococcus opacus (strain B4): pyrG, CTP synthase (C1ASX9; by sequence model)
- Rhodopirellula baltica (strain DSM 10527 / NCIMB 13988 / SH1): pyrG, CTP synthase (Q7UJ86; by sequence model)
- Rhodopseudomonas palustris (strain ATCC BAA-98 / CGA009): pyrG, CTP synthase (Q6N5T4; by sequence model)
- Rhodopseudomonas palustris (strain BisA53): pyrG, CTP synthase (Q07NF1; by sequence model)
- Rhodopseudomonas palustris (strain BisB18): pyrG, CTP synthase (Q215B2; by sequence model)
- Rhodopseudomonas palustris (strain BisB5): pyrG, CTP synthase (Q136D7; by sequence model)
- Rhodopseudomonas palustris (strain HaA2): pyrG, CTP synthase (Q2IWB8; by sequence model)
- Rhodopseudomonas palustris (strain TIE-1): pyrG, CTP synthase (B3Q6M4; by sequence model)
- Rhodospirillum centenum (strain ATCC 51521 / SW): pyrG, CTP synthase (B6IQ27; by sequence model)
- Rhodospirillum rubrum (strain ATCC 11170 / ATH 1.1.1 / DSM 467 / LMG 4362 / NCIMB 8255 / S1): pyrG, CTP synthase (Q2RT58; by sequence model)
- Rickettsia bellii (strain RML369-C): pyrG, CTP synthase (Q1RHU4; by sequence model)
- Rickettsia conorii (strain ATCC VR-613 / Malish 7): pyrG, CTP synthase (Q92I97; by sequence model)
- Rickettsia felis (strain ATCC VR-1525 / URRWXCal2) (Rickettsia azadi): pyrG, CTP synthase (Q4ULX9; by sequence model)
- Rickettsia peacockii (strain Rustic): pyrG, CTP synthase (C4K2E0; by sequence model)
- Rickettsia prowazekii (strain Madrid E): pyrG, CTP synthase (Q9ZDF1; by sequence model)
- Rickettsia rickettsii (strain Iowa): pyrG, CTP synthase (B0BXB3; by sequence model)
- Rickettsia rickettsii (strain Sheila Smith): pyrG, CTP synthase (A8GRV6; by sequence model)
- Rickettsia typhi (strain ATCC VR-144 / Wilmington): pyrG, CTP synthase (Q68WZ6; by sequence model)
- Rippkaea orientalis (strain PCC 8801 / RF-1) (Cyanothece sp. (strain PCC 8801)): pyrG, CTP synthase (B7JVR6; by sequence model)
- Roseiflexus castenholzii (strain DSM 13941 / HLO8): pyrG, CTP synthase (A7NN90; by sequence model)
- Roseiflexus sp. (strain RS-1): pyrG, CTP synthase (A5UXX5; by sequence model)
- Roseobacter denitrificans (strain ATCC 33942 / OCh 114) (Erythrobacter sp. (strain OCh 114)) (Roseobacter denitrificans): pyrG, CTP synthase (Q168S7; by sequence model)
- Rubrobacter xylanophilus (strain DSM 9941 / JCM 11954 / NBRC 16129 / PRD-1): pyrG, CTP synthase (Q1AW18; by sequence model)
- Ruegeria pomeroyi (strain ATCC 700808 / DSM 15171 / DSS-3) (Silicibacter pomeroyi): pyrG, CTP synthase (Q5LTV0; by sequence model)
- Ruegeria sp. (strain TM1040) (Silicibacter sp.): pyrG, CTP synthase (Q1GF61; by sequence model)
- Ruminiclostridium cellulolyticum (strain ATCC 35319 / DSM 5812 / JCM 6584 / H10) (Clostridium cellulolyticum): pyrG, CTP synthase (B8I598; by sequence model)
- Saccharolobus solfataricus (strain ATCC 35092 / DSM 1617 / JCM 11322 / P2) (Sulfolobus solfataricus): pyrG, CTP synthase (Q980S6; by sequence model)
- Saccharophagus degradans (strain 2-40 / ATCC 43961 / DSM 17024): pyrG, CTP synthase (Q21LC4; by sequence model)
- Saccharopolyspora erythraea (strain ATCC 11635 / DSM 40517 / JCM 4748 / NBRC 13426 / NCIMB 8594 / NRRL 2338): pyrG, CTP synthase (A4FKA9; by sequence model)
- Salinibacter ruber (strain DSM 13855 / M31): pyrG, CTP synthase (Q2S538; by sequence model)
- Salmonella agona (strain SL483): pyrG, CTP synthase (B5F4P0; by sequence model)
- Salmonella arizonae (strain ATCC BAA-731 / CDC346-86 / RSK2980): pyrG, CTP synthase (A9MF10; by sequence model)
- Salmonella choleraesuis (strain SC-B67): pyrG, CTP synthase (Q57KG9; by sequence model)
- Salmonella dublin (strain CT_02021853): pyrG, CTP synthase (B5FTV0; by sequence model)
- Salmonella enteritidis PT4 (strain P125109): pyrG, CTP synthase (B5QW41; by sequence model)
- Salmonella gallinarum (strain 287/91 / NCTC 13346): pyrG, CTP synthase (B5RDS6; by sequence model)
- Salmonella heidelberg (strain SL476): pyrG, CTP synthase (B4TFZ2; by sequence model)
- Salmonella newport (strain SL254): pyrG, CTP synthase (B4T484; by sequence model)
- Salmonella paratyphi A (strain AKU_12601): pyrG, CTP synthase (B5BF03; by sequence model)
- Salmonella paratyphi A (strain ATCC 9150 / SARB42): pyrG, CTP synthase (Q5PEJ0; by sequence model)
- Salmonella paratyphi B (strain ATCC BAA-1250 / SPB7): pyrG, CTP synthase (A9N2F5; by sequence model)
- Salmonella paratyphi C (strain RKS4594): pyrG, CTP synthase (C0PXD6; by sequence model)
- Salmonella schwarzengrund (strain CVM19633): pyrG, CTP synthase (B4TTY6; by sequence model)
- Salmonella typhi: pyrG, CTP synthase (P65922; by sequence model)
- Salmonella typhimurium (strain LT2 / SGSC1412 / ATCC 700720): pyrG, CTP synthase (P65921; by sequence model)
- Serratia proteamaculans (strain 568): pyrG, CTP synthase (A8G9W0; by sequence model)
- Shewanella amazonensis (strain ATCC BAA-1098 / SB2B): pyrG, CTP synthase (A1S4D6; by sequence model)
- Shewanella baltica (strain OS155 / ATCC BAA-1091): pyrG, CTP synthase (A3D796; by sequence model)
- Shewanella baltica (strain OS185): pyrG, CTP synthase (A6WR29; by sequence model)
- Shewanella baltica (strain OS195): pyrG, CTP synthase (A9KYH1; by sequence model)
- Shewanella baltica (strain OS223): pyrG, CTP synthase (B8E8T0; by sequence model)
- Shewanella denitrificans (strain OS217 / ATCC BAA-1090 / DSM 15013): pyrG, CTP synthase (Q12PZ5; by sequence model)
- Shewanella frigidimarina (strain NCIMB 400): pyrG, CTP synthase (Q086B1; by sequence model)
- Shewanella halifaxensis (strain HAW-EB4): pyrG, CTP synthase (B0TK03; by sequence model)
- Shewanella loihica (strain ATCC BAA-1088 / PV-4): pyrG, CTP synthase (A3QC76; by sequence model)
- Shewanella oneidensis (strain ATCC 700550 / JCM 31522 / CIP 106686 / LMG 19005 / NCIMB 14063 / MR-1): pyrG, CTP synthase (Q8EBQ9; by sequence model)
- Shewanella pealeana (strain ATCC 700345 / ANG-SQ1): pyrG, CTP synthase (A8H1S4; by sequence model)
- Shewanella putrefaciens (strain CN-32 / ATCC BAA-453): pyrG, CTP synthase (A4Y944; by sequence model)
- Shewanella sediminis (strain HAW-EB3): pyrG, CTP synthase (A8FSS7; by sequence model)
- Shewanella sp. (strain ANA-3): pyrG, CTP synthase (A0KU81; by sequence model)
- Shewanella sp. (strain MR-4): pyrG, CTP synthase (Q0HL73; by sequence model)
- Shewanella sp. (strain MR-7): pyrG, CTP synthase (Q0HXH1; by sequence model)
- Shewanella sp. (strain W3-18-1): pyrG, CTP synthase (A1RHF2; by sequence model)
- Shewanella woodyi (strain ATCC 51908 / MS32): pyrG, CTP synthase (B1KPT7; by sequence model)
- Shigella boydii serotype 18 (strain CDC 3083-94 / BS512): pyrG, CTP synthase (B2TZF3; by sequence model)
- Shigella boydii serotype 4 (strain Sb227): pyrG, CTP synthase (Q31XL0; by sequence model)
- Shigella dysenteriae serotype 1 (strain Sd197): pyrG, CTP synthase (Q32CD5; by sequence model)
- Shigella flexneri: pyrG, CTP synthase (P0A7E8; by sequence model)
- Shigella flexneri serotype 5b (strain 8401): pyrG, CTP synthase (Q0T1P8; by sequence model)
- Shigella sonnei (strain Ss046): pyrG, CTP synthase (Q3YY76; by sequence model)
- Shouchella clausii (strain KSM-K16) (Alkalihalobacillus clausii): pyrG, CTP synthase (Q5WB43; by sequence model)
- Sinorhizobium medicae (strain WSM419) (Ensifer medicae): pyrG, CTP synthase (A6U8E2; by sequence model)
- Sodalis glossinidius (strain morsitans): pyrG, CTP synthase (Q2NVN8; by sequence model)
- Sphingopyxis alaskensis (strain DSM 13593 / LMG 18877 / RB2256) (Sphingomonas alaskensis): pyrG, CTP synthase (Q1GTY6; by sequence model)
- Spiroplasma citri: pyrG, CTP synthase (P52200; by sequence model)
- Staphylococcus aureus (strain COL): pyrG, CTP synthase (Q5HE73; by sequence model)
- Staphylococcus aureus (strain JH1): pyrG, CTP synthase (A6U3L2; by sequence model)
- Staphylococcus aureus (strain JH9): pyrG, CTP synthase (A5IUS2; by sequence model)
- Staphylococcus aureus (strain MRSA252): pyrG, CTP synthase (Q6GEU8; by sequence model)
- Staphylococcus aureus (strain MSSA476): pyrG, CTP synthase (Q6G7I3; by sequence model)
- Staphylococcus aureus (strain MW2): pyrG, CTP synthase (P65924; by sequence model)
- Staphylococcus aureus (strain Mu3 / ATCC 700698): pyrG, CTP synthase (A7X4X7; by sequence model)
- Staphylococcus aureus (strain Mu50 / ATCC 700699): pyrG, CTP synthase (P65923; by sequence model)
- Staphylococcus aureus (strain N315): pyrG, CTP synthase (P99072; by sequence model)
- Staphylococcus aureus (strain NCTC 8325 / PS 47): pyrG, CTP synthase (Q2FWD1; by sequence model)
- Staphylococcus aureus (strain Newman): pyrG, CTP synthase (A6QIX1; by sequence model)
- Staphylococcus aureus (strain USA300 / TCH1516): pyrG, CTP synthase (A8YY92; by sequence model)
- Staphylococcus aureus (strain USA300): pyrG, CTP synthase (Q2FF01; by sequence model)
- Staphylococcus aureus (strain bovine RF122 / ET3-1): pyrG, CTP synthase (Q2YUM6; by sequence model)
- Staphylococcus carnosus (strain TM300): pyrG, CTP synthase (B9DME0; by sequence model)
- Staphylococcus epidermidis (strain ATCC 12228 / FDA PCI 1200): pyrG, CTP synthase (Q8CNI2; by sequence model)
- Staphylococcus epidermidis (strain ATCC 35984 / DSM 28319 / BCRC 17069 / CCUG 31568 / BM 3577 / RP62A): pyrG, CTP synthase (Q5HM95; by sequence model)
- Staphylococcus haemolyticus (strain JCSC1435): pyrG, CTP synthase (Q4L808; by sequence model)
- Staphylococcus saprophyticus subsp. saprophyticus (strain ATCC 15305 / DSM 20229 / NCIMB 8711 / NCTC 7292 / S-41): pyrG, CTP synthase (Q49Z73; by sequence model)
- Stenotrophomonas maltophilia (strain K279a): pyrG, CTP synthase (B2FK84; by sequence model)
- Stenotrophomonas maltophilia (strain R551-3): pyrG, CTP synthase (B4SR82; by sequence model)
- Streptococcus agalactiae serotype III (strain NEM316): pyrG, CTP synthase (Q8E7P8; by sequence model)
- Streptococcus agalactiae serotype Ia (strain ATCC 27591 / A909 / CDC SS700): pyrG, CTP synthase (Q3K3S2; by sequence model)
- Streptococcus agalactiae serotype V (strain ATCC BAA-611 / 2603 V/R): pyrG, CTP synthase (Q8E290; by sequence model)
- Streptococcus equi subsp. equi (strain 4047): pyrG, CTP synthase (C0M8K6; by sequence model)
- Streptococcus equi subsp. zooepidemicus (strain H70): pyrG, CTP synthase (C0MFQ9; by sequence model)
- Streptococcus gordonii (strain Challis / ATCC 35105 / BCRC 15272 / CH1 / DL1 / V288): pyrG, CTP synthase (A8AZ08; by sequence model)
- Streptococcus mutans serotype c (strain ATCC 700610 / UA159): pyrG, CTP synthase (Q8DWG1; by sequence model)
- Streptococcus pneumoniae (strain ATCC BAA-255 / R6): pyrG, CTP synthase (Q8DQY0; by sequence model)
- Streptococcus pneumoniae serotype 4 (strain ATCC BAA-334 / TIGR4): pyrG, CTP synthase (Q97S93; by sequence model)
- Streptococcus pyogenes serotype M1: pyrG, CTP synthase (P65925; by sequence model)
- Streptococcus pyogenes serotype M12 (strain MGAS2096): pyrG, CTP synthase (Q1J9X6; by sequence model)
- Streptococcus pyogenes serotype M12 (strain MGAS9429): pyrG, CTP synthase (Q1JK23; by sequence model)
- Streptococcus pyogenes serotype M18 (strain MGAS8232): pyrG, CTP synthase (Q8NZF8; by sequence model)
- Streptococcus pyogenes serotype M2 (strain MGAS10270): pyrG, CTP synthase (Q1JF16; by sequence model)
- Streptococcus pyogenes serotype M28 (strain MGAS6180): pyrG, CTP synthase (Q48RF1; by sequence model)
- Streptococcus pyogenes serotype M3 (strain ATCC BAA-595 / MGAS315): pyrG, CTP synthase (P0DD70; by sequence model)
- Streptococcus pyogenes serotype M3 (strain SSI-1): pyrG, CTP synthase (P0DD71; by sequence model)
- Streptococcus pyogenes serotype M4 (strain MGAS10750): pyrG, CTP synthase (Q1J4X1; by sequence model)
- Streptococcus pyogenes serotype M6 (strain ATCC BAA-946 / MGAS10394): pyrG, CTP synthase (Q5XA10; by sequence model)
- Streptococcus sanguinis (strain SK36): pyrG, CTP synthase (A3CQB0; by sequence model)
- Streptococcus thermophilus (strain ATCC BAA-250 / LMG 18311): pyrG, CTP synthase (Q5M6C0; by sequence model)
- Streptococcus thermophilus (strain CNRZ 1066): pyrG, CTP synthase (Q5M1S7; by sequence model)
- Streptomyces avermitilis (strain ATCC 31267 / DSM 46492 / JCM 5070 / NBRC 14893 / NCIMB 12804 / NRRL 8165 / MA-4680): pyrG, CTP synthase (Q829A7; by sequence model)
- Streptomyces coelicolor (strain ATCC BAA-471 / A3(2) / M145): pyrG, CTP synthase (Q9S224; by sequence model)
- Streptomyces griseus subsp. griseus (strain JCM 4626 / CBS 651.72 / NBRC 13350 / KCC S-0626 / ISP 5235): pyrG, CTP synthase (B1W203; by sequence model)
- Stutzerimonas stutzeri (strain A1501) (Pseudomonas stutzeri): pyrG, CTP synthase (A4VJT9; by sequence model)
- Sulfolobus acidocaldarius (strain ATCC 33909 / DSM 639 / JCM 8929 / NBRC 15157 / NCIMB 11770): pyrG, CTP synthase (Q4JAK8; by sequence model)
- Sulfurimonas denitrificans (strain ATCC 33889 / DSM 1251) (Thiomicrospira denitrificans (strain ATCC 33889 / DSM 1251)): pyrG, CTP synthase (Q30NS7; by sequence model)
- Sulfurisphaera tokodaii (strain DSM 16993 / JCM 10545 / NBRC 100140 / 7) (Sulfolobus tokodaii): pyrG, CTP synthase (Q976E9; by sequence model)
- Symbiobacterium thermophilum (strain DSM 24528 / JCM 14929 / IAM 14863 / T): pyrG, CTP synthase (Q67TG8; by sequence model)
- Synechococcus elongatus (strain ATCC 33912 / PCC 7942 / FACHB-805) (Anacystis nidulans R2): pyrG, CTP synthase (Q54775; by sequence model)
- Synechococcus sp. (strain ATCC 27144 / PCC 6301 / SAUG 1402/1) (Anacystis nidulans): pyrG, CTP synthase (Q5N040; by sequence model)
- Synechococcus sp. (strain CC9311): pyrG, CTP synthase (Q0I677; by sequence model)
- Synechococcus sp. (strain CC9605): pyrG, CTP synthase (Q3AGF7; by sequence model)
- Synechococcus sp. (strain CC9902): pyrG, CTP synthase (Q3AUG4; by sequence model)
- Synechococcus sp. (strain JA-2-3B'a(2-13)) (Cyanobacteria bacterium Yellowstone B-Prime): pyrG, CTP synthase (Q2JLG7; by sequence model)
- Synechococcus sp. (strain JA-3-3Ab) (Cyanobacteria bacterium Yellowstone A-Prime): pyrG, CTP synthase (Q2JUH1; by sequence model)
- Synechococcus sp. (strain RCC307): pyrG, CTP synthase (A5GWT6; by sequence model)
- Synechococcus sp. (strain WH7803): pyrG, CTP synthase (A5GPM2; by sequence model)
- Synechocystis sp. (strain ATCC 27184 / PCC 6803 / Kazusa): pyrG, CTP synthase (P74208; by sequence model)
- Syntrophomonas wolfei subsp. wolfei (strain DSM 2245B / Goettingen): pyrG, CTP synthase (Q0AU97; by sequence model)
- Syntrophotalea carbinolica (strain DSM 2380 / NBRC 103641 / GraBd1) (Pelobacter carbinolicus): pyrG, CTP synthase (Q3A371; by sequence model)
- Syntrophus aciditrophicus (strain SB): pyrG, CTP synthase (Q2LRK2; by sequence model)
- Thermobifida fusca (strain YX): pyrG, CTP synthase (Q47QN2; by sequence model)
- Thermococcus gammatolerans (strain DSM 15229 / JCM 11827 / EJ3): pyrG, CTP synthase (C5A7F1; by sequence model)
- Thermococcus kodakarensis (strain ATCC BAA-918 / JCM 12380 / KOD1) (Pyrococcus kodakaraensis (strain KOD1)): pyrG, CTP synthase (Q5JGF1; by sequence model)
- Thermococcus onnurineus (strain NA1): pyrG, CTP synthase (B6YTF0; by sequence model)
- Thermomicrobium roseum (strain ATCC 27502 / DSM 5159 / P-2): pyrG, CTP synthase (B9L1H7; by sequence model)
- Thermoplasma acidophilum (strain ATCC 25905 / DSM 1728 / JCM 9062 / NBRC 15155 / AMRC-C165): pyrG, CTP synthase (Q9HM27; by sequence model)
- Thermoplasma volcanium (strain ATCC 51530 / DSM 4299 / JCM 9571 / NBRC 15438 / GSS1): pyrG, CTP synthase (Q97CR8; by sequence model)
- Thermosipho africanus (strain TCF52B): pyrG, CTP synthase (B7IH88; by sequence model)
- Thermosynechococcus vestitus (strain NIES-2133 / IAM M-273 / BP-1): pyrG, CTP synthase (Q8DKT7; by sequence model)
- Thermotoga maritima (strain ATCC 43589 / DSM 3109 / JCM 10099 / NBRC 100826 / MSB8): pyrG, CTP synthase (Q9WZR0; by sequence model)
- Thermus thermophilus (strain ATCC 27634 / DSM 579 / HB8): pyrG, CTP synthase (Q5SIA8; curator inference; PMID:15296735)
- Thermus thermophilus (strain ATCC BAA-163 / DSM 7039 / HB27): pyrG, CTP synthase (Q72IN0; by sequence model)
- Thioalkalivibrio sulfidiphilus (strain HL-EbGR7): pyrG, CTP synthase (B8GQ73; by sequence model)
- Thiobacillus denitrificans (strain ATCC 25259 / T1): pyrG, CTP synthase (Q3SL45; by sequence model)
- Tolumonas auensis (strain DSM 9187 / NBRC 110442 / TA 4): pyrG, CTP synthase (C4LBR2; by sequence model)
- Treponema denticola (strain ATCC 35405 / DSM 14222 / CIP 103919 / JCM 8153 / KCTC 15104): pyrG, CTP synthase (Q73J84; by sequence model)
- Treponema pallidum (strain DSM 117211 / Nichols): pyrG, CTP synthase (O83327; by sequence model)
- Treponema pallidum subsp. pallidum (strain SS14): pyrG, CTP synthase (B2S2Q3; by sequence model)
- Trichlorobacter lovleyi (strain ATCC BAA-1151 / DSM 17278 / SZ) (Geobacter lovleyi): pyrG, CTP synthase (B3EAK5; by sequence model)
- Trichodesmium erythraeum (strain IMS101): pyrG, CTP synthase (Q110M9; by sequence model)
- Trichormus variabilis (strain ATCC 29413 / PCC 7937) (Anabaena variabilis): pyrG, CTP synthase (Q3MAV1; by sequence model)
- Tropheryma whipplei (strain TW08/27) (Whipple's bacillus): pyrG, CTP synthase (Q83IC4; by sequence model)
- Tropheryma whipplei (strain Twist) (Whipple's bacillus): pyrG, CTP synthase (Q83GX8; by sequence model)
- Ureaplasma parvum serovar 3 (strain ATCC 700970): pyrG, Putative CTP synthase (Q9PQK7; by similarity)
- Variovorax paradoxus (strain S110): pyrG, CTP synthase (C5CSV3; by sequence model)
- Verminephrobacter eiseniae (strain EF01-2): pyrG, CTP synthase (A1WL89; by sequence model)
- Vibrio atlanticus (strain LGP32) (Vibrio splendidus (strain Mel32)): pyrG, CTP synthase (B7VK69; by sequence model)
- Vibrio campbellii (strain ATCC BAA-1116): pyrG, CTP synthase (A7MTS6; by sequence model)
- Vibrio cholerae serotype O1 (strain ATCC 39315 / El Tor Inaba N16961): pyrG, CTP synthase (Q9KPC4; by sequence model)
- Vibrio cholerae serotype O1 (strain ATCC 39541 / Classical Ogawa 395 / O395): pyrG, CTP synthase (A5F5I4; by sequence model)
- Vibrio cholerae serotype O1 (strain M66-2): pyrG, CTP synthase (C3LQZ1; by sequence model)
- Vibrio parahaemolyticus serotype O3:K6 (strain RIMD 2210633): pyrG, CTP synthase (Q87LP9; by sequence model)
- Vibrio vulnificus (strain CMCP6): pyrG, CTP synthase (Q8DC63; by sequence model)
- Vibrio vulnificus (strain YJ016): pyrG, CTP synthase (Q7MHQ0; by sequence model)
- Wigglesworthia glossinidia brevipalpis: pyrG, CTP synthase (Q8D2K0; by sequence model)
- Wolbachia pipientis wMel: pyrG, CTP synthase (Q73HS5; by sequence model)
- Wolbachia sp. subsp. Brugia malayi (strain TRS): pyrG, CTP synthase (Q5GTB4; by sequence model)
- Wolinella succinogenes (strain ATCC 29543 / DSM 1740 / CCUG 13145 / JCM 31913 / LMG 7466 / NCTC 11488 / FDC 602W) (Vibrio succinogenes): pyrG, CTP synthase (Q7MAI3; by sequence model)
- Xanthomonas campestris pv. campestris (strain 8004): pyrG, CTP synthase (Q4UTN9; by sequence model)
- Xanthomonas campestris pv. campestris (strain ATCC 33913 / DSM 3586 / NCPPB 528 / LMG 568 / P 25): pyrG, CTP synthase (Q8P9Z6; by sequence model)
- Xanthomonas campestris pv. campestris (strain B100): pyrG, CTP synthase (B0RUK3; by sequence model)
- Xanthomonas citri pv. citri (strain 306): pyrG, CTP synthase (Q8PLS3; by sequence model)
- Xanthomonas euvesicatoria pv. vesicatoria (strain 85-10) (Xanthomonas campestris pv. vesicatoria): pyrG, CTP synthase (Q3BUT3; by sequence model)
- Xanthomonas oryzae pv. oryzae (strain KACC10331 / KXO85): pyrG, CTP synthase (Q5GYK0; by sequence model)
- Xanthomonas oryzae pv. oryzae (strain MAFF 311018): pyrG, CTP synthase (Q2P1K5; by sequence model)
- Xanthomonas oryzae pv. oryzae (strain PXO99A): pyrG, CTP synthase (B2SUA3; by sequence model)
- Xenopus laevis (African clawed frog): ctps1-a, CTP synthase 1-A (Q5XHA8; physiological direction left-to-right; by similarity); ctps2, CTP synthase 2 (Q6GME1; physiological direction left-to-right; by similarity); ctps1-b, CTP synthase 1-B (Q7ZXP9; physiological direction left-to-right; by similarity)
- Xylella fastidiosa (strain 9a5c): pyrG, CTP synthase (Q9PDU1; by sequence model)
- Xylella fastidiosa (strain M12): pyrG, CTP synthase (B0U656; by sequence model)
- Xylella fastidiosa (strain M23): pyrG, CTP synthase (B2I935; by sequence model)
- Xylella fastidiosa (strain Temecula1 / ATCC 700964): pyrG, CTP synthase (Q87DY8; by sequence model)
- Yersinia enterocolitica serotype O:8 / biotype 1B (strain NCTC 13174 / 8081): pyrG, CTP synthase (A1JJR3; by sequence model)
- Yersinia pestis: pyrG, CTP synthase (Q8ZBN1; by sequence model)
- Yersinia pestis (strain Pestoides F): pyrG, CTP synthase (A4TPY0; by sequence model)
- Yersinia pestis bv. Antiqua (strain Angola): pyrG, CTP synthase (A9R1D2; by sequence model)
- Yersinia pestis bv. Antiqua (strain Antiqua): pyrG, CTP synthase (Q1C3Y5; by sequence model)
- Yersinia pestis bv. Antiqua (strain Nepal516): pyrG, CTP synthase (Q1CLT3; by sequence model)
- Yersinia pseudotuberculosis serotype I (strain IP32953): pyrG, CTP synthase (Q66ED9; by sequence model)
- Yersinia pseudotuberculosis serotype IB (strain PB1/+): pyrG, CTP synthase (B2K560; by sequence model)
- Yersinia pseudotuberculosis serotype O:1b (strain IP 31758): pyrG, CTP synthase (A7FLZ6; by sequence model)
- Yersinia pseudotuberculosis serotype O:3 (strain YPIII): pyrG, CTP synthase (B1JK10; by sequence model)
- Zymomonas mobilis subsp. mobilis (strain ATCC 31821 / ZM4 / CP4): pyrG, CTP synthase (Q5NQB9; by sequence model)

Literature: PMID:4550560, PMID:11500486, PMID:2933396, PMID:2532543, PMID:13367044

These participants make up RHEA:16597: UTP + NH4(+) + ATP = CTP + ADP + phosphate + 2 H(+)
Cross-references: EcoCyc RXN-14325; MetaCyc RXN-14325; KEGG R00571
Comment: RHEA:16597 part of RHEA:26426 (part 3 of 3)
